# Osimertinib mesylate (USAN)
KEGG drug D10766
Also called: Osimertinib mesilate (JAN); Tagrisso (TN)

## Properties
Formula: C28H33N7O2. CH4SO3
Exact mass: 595.2577
Mol weight: 595.72

## Efficacy
Antineoplastic, Receptor tyrosine kinase inhibitor

## Diseases
Non-small cell lung cancer (EGFR mutation positive)

## Targets
EGFR* [HSA_VAR:1956v2]

## Pathways of the targets
EGFR tyrosine kinase inhibitor resistance (hsa01521)
MAPK signaling pathway (hsa04010)
ErbB signaling pathway (hsa04012)
Pathways in cancer (hsa05200)
Non-small cell lung cancer (hsa05223)

## Networks
Non-small cell lung cancer (nt06266)

## Metabolism
Enzyme: CYP3A

## Interactions
Transporter inhibition: ABCG2

## Class
Antineoplastic
DG01918  Tyrosine kinase inhibitor
DG01917  Receptor tyrosine kinase inhibitor
DG03162  EGFR inhibitor
Metabolizing enzyme substrate
DG01633  CYP3A/CYP3A4 substrate
Transporter inhibitor
DG02862  ABCG2 inhibitor

## Classification
Anatomical Therapeutic Chemical (ATC) classification > L ANTINEOPLASTIC AND IMMUNOMODULATING AGENTS > L01 ANTINEOPLASTIC AGENTS > L01E PROTEIN KINASE INHIBITORS > L01EB Epidermal growth factor receptor (EGFR) tyrosine kinase inhibitors > L01EB04 Osimertinib
USP drug classification > Antineoplastics > Molecular Target Inhibitors > Epidermal Growth Factor Receptor Inhibitors > Osimertinib
Therapeutic category of drugs in Japan > 4  Agents affecting cellular function > 42  Antineoplastics > 429  Miscellaneous > 4291  Other Antitumors
Drug groups > Antineoplastic > DG01918  Tyrosine kinase inhibitor > DG01917  Receptor tyrosine kinase inhibitor > DG03162  EGFR inhibitor
Drug groups > Metabolizing enzyme substrate > DG01633  CYP3A/CYP3A4 substrate
Drug groups > Transporter inhibitor > DG02862  ABCG2 inhibitor
Target-based classification of drugs > Protein kinases > Receptor tyrosine kinases (RTK) > EGFR family > EGFR* [HSA_VAR:1956v2]
New drug approvals in the USA [br08319.html] > New molecular entities and new therapeutic biological products
New drug approvals in Europe [br08329.html] > European public assessment reports (EPAR) authorised medicine
New drug approvals in Japan [br08318.html] > Drugs with new active ingredients
New drug approvals in the USA, Europe and Japan [br08328.html] > Approval dates by FDA, EMA and PMDA
Drug metabolizing enzymes and transporters [br08309.html] > Drug metabolizing enzymes
Drug metabolizing enzymes and transporters [br08309.html] > Drug transporters
Pharmacogenomic biomarkers [br08341.html] > Somatic variations in targeted cancer therapies

## Comment
Therapeutic category: 4291
ATC code: L01EB04
Product: D10766<JP/US>

## Cross-references
CAS: 1421373-66-1
PubChem: 310920484
ChEBI: 90948
